mu-conotoxin PIIIA
Rattus norvegicus, Comparative Toxicogenomics Database, MeSH C112845

Mu-conotoxin PIIIA results in decreased activity of protein:
- Scn4a (PMID 26817840)

Interactions in context:
- mu-conotoxin PIIIA inhibits the reaction [conotoxin GIII results in decreased activity of SCN4A protein] (PMID 26817840)
